EC 4.2.1.110: aldos-2-ulose dehydratase (BRENDA)
Reaction: 1,5-anhydro-4-deoxy-D-glycero-hex-3-en-2-ulose = 2-hydroxy-2-(hydroxymethyl)-2H-pyran-3(6H)-one
Class: Lyases > Carbon-oxygen lyases > Hydro-lyases
Synonyms: 1,5-anhydro-D-fructose dehydratase (microthecin-forming), aldos-2-ulose dehydratase, aldos-2-ulose dehydratase/isomerase, aldosulose-utilizing enzyme, AUDH, pyranosone dehydratase
MetaCyc pathways: glycogen degradation III (via anhydrofructose)

Protein:
- Phanerodontia chrysosporium, Gracilariopsis lemaneiformis, Microthecium compressum, Microthecium sobelii, Morchella costata, Morchella vulgaris, Sarcodontia unicolor, Polyporus obtusus, Polyporus obtusus AU124PD [Yu 2005, Yu 2006, Broberg 1996, Koths 1992]
- P84193; Phanerodontia chrysosporium [Yu 2008]
- P84193 (gene Audh; ph.chr); Phanerodontia chrysosporium [Claesson 2012]

Reaction and mechanism:
- 1,5-anhydro-D-fructose = 2-hydroxy-2-(hydroxymethyl)-2H-pyran-3(6H)-one + H2O (reaction scheme of the bifunctional enzyme, overview); Phanerodontia chrysosporium [Claesson 2012]

Natural substrates and products:
- 1,5-anhydro-D-fructose -> 2-hydroxy-2-(hydroxymethyl)-2H-pyran-3(6H)-one + H2O (1,5-anhydro-D-fructose = 2-hydroxy-2-(hydroxymethyl)-2H-pyran-3(6H)-one + H2O (overall reaction), (1a) 1,5-anhydro-D-fructose = 1,5-anhydro-4-deoxy-D-glycero-hex-3-en-2-ulose + H2O, (1b) 1,5-anhydro-4-deoxy-D-glycero-hex-3-en-2-ulose = 2-hydroxy-2-(hydroxymethyl)-2H-pyran-3(6H)-one. This enzyme catalyses two of the steps in the anhydrofructose pathway, which leads to the degradation of glycogen and starch via 1,5-anhydro-D-fructose [1,2]. The other enzymes involved in this pathway are EC 4.2.1.111 (1,5-anhydro-D-fructose dehydratase), EC 4.2.2.13 (exo-(1,4)-alpha-D-glucan lyase) and EC 5.3.3.15 (ascopyrone tautomerase). This is a bifunctional enzyme that acts as both a lyase and as an isomerase. Differs from EC 4.2.1.111, which can carry out only reaction 1a; product: i.e. microthecin); Sarcodontia unicolor [Yu 2006]
- 1,5-anhydro-D-fructose -> 2-hydroxy-2-(hydroxymethyl)-2H-pyran-3(6H)-one + H2O (1,5-anhydro-D-fructose = 2-hydroxy-2-(hydroxymethyl)-2H-pyran-3(6H)-one + H2O (overall reaction), (1a) 1,5-anhydro-D-fructose = 1,5-anhydro-4-deoxy-D-glycero-hex-3-en-2-ulose + H2O, (1b) 1,5-anhydro-4-deoxy-D-glycero-hex-3-en-2-ulose = 2-hydroxy-2-(hydroxymethyl)-2H-pyran-3(6H)-one. This enzyme catalyses two of the steps in the anhydrofructose pathway, which leads to the degradation of glycogen and starch via 1,5-anhydro-D-fructose. The other enzymes involved in this pathway are EC 4.2.1.111 (1,5-anhydro-D-fructose dehydratase), EC 4.2.2.13 (exo-(1,4)-alpha-D-glucan lyase) and EC 5.3.3.15 (ascopyrone tautomerase). This is a bifunctional enzyme that acts as both a lyase and as an isomerase. Differs from EC 4.2.1.111, which can carry out only reaction 1a; product: i.e. microthecin); Phanerodontia chrysosporium, Gracilariopsis lemaneiformis, Morchella costata, Morchella vulgaris, Microthecium compressum, Microthecium sobelii [Yu 2005, Yu 2006, Broberg 1996]
- glucosone -> cortalcerone + H2O (2-keto glucose); Phanerodontia chrysosporium [Yu 2008]

Substrates and products:
- no activity with fructose; Polyporus obtusus, Polyporus obtusus AU124PD [Koths 1992]
- the enzyme is bifunctional and is also active with glucosone and xylosone, the former is converted to cortalcerone; Phanerodontia chrysosporium [Claesson 2012]
- 1,5-anhydro-D-fructose -> 2-hydroxy-2-(hydroxymethyl)-2H-pyran-3(6H)-one + H2O (product: microthecin + H2O); Phanerodontia chrysosporium [Yu 2008]
- 1,5-anhydro-D-fructose => 2-hydroxy-2-(hydroxymethyl)-2H-pyran-3(6H)-one + H2O (formation of microthecin is irreversible. 1,5-anhydro-D-fructose = 2-hydroxy-2-(hydroxymethyl)-2H-pyran-3(6H)-one + H2O (overall reaction), (1a) 1,5-anhydro-D-fructose = 1,5-anhydro-4-deoxy-D-glycero-hex-3-en-2-ulose + H2O, (1b) 1,5-anhydro-4-deoxy-D-glycero-hex-3-en-2-ulose = 2-hydroxy-2-(hydroxymethyl)-2H-pyran-3(6H)-one. This enzyme catalyses two of the steps in the anhydrofructose pathway, which leads to the degradation of glycogen and starch via 1,5-anhydro-D-fructose. The other enzymes involved in this pathway are EC 4.2.1.111 (1,5-anhydro-D-fructose dehydratase), EC 4.2.2.13 (exo-(1,4)-alpha-D-glucan lyase) and EC 5.3.3.15 (ascopyrone tautomerase). This is a bifunctional enzyme that acts as both a lyase and as an isomerase. Differs from EC 4.2.1.111, which can carry out only reaction 1a; product: i.e. microthecin); Phanerodontia chrysosporium [Yu 2005]
- 1,5-D-anhydrofructose -> microthecin (dehydration reaction most likely follows an elimination mechanism, where Zn2+ acts as a Lewis acid polarizing the C2 oxo group of 1,5-D-anhydrofructose. The reaction intermediate ascopyrone M shows binding of this compound at two different sites, with direct coordination to Zn2+ in the propeller domain and as second sphere ligand of the metal ion in the cupin domain); Phanerodontia chrysosporium [Claesson 2012]
- D-glucosone -> cortalcerone + H2O (i.e. D-arabino-hexos-2-ulose. The enzyme dehydrates D-arabino-hexos-2-ulose, generating a double bond between C-3 and C-4. This unsaturated compound is proposed to be the steady-state intermediate characterized by the spectral peak at 265 nm. This intermediate is chemically unstable and rearranges from its strained 1,5 ring form to a more stable 2,6 pyranose structure. Then the enzyme acts a second time, dehydrating this pyranose structure to form cortalcerone; product: i.e. 5,6-dihydro-6-hydroxy-5-oxo-2H-pyran-6-carboxaldehyde); Polyporus obtusus, Polyporus obtusus AU124PD [Koths 1992]
- D-xylosone -> ? (i.e. D-threo-pentos-2-ulose; product: the product absorbs at 260 nm but no conversion into a 230 nm-absorbing product occurs. Because of its strained nature, the intermediate still rearranges, losing UV absorbance, but since it lacks the 6th carbon, it cannot form a 2,6-pyranose ring to generate a second substrate for the enzyme); Polyporus obtusus, Polyporus obtusus AU124PD [Koths 1992]
- glucosone -> cortalcerone + H2O; Phanerodontia chrysosporium, Sarcodontia unicolor [Yu 2006]
- glucosone -> cortalcerone + H2O (20% of the activity with 1,5-anhydro-D-fructose); Phanerodontia chrysosporium [Yu 2005]

Metals and ions:
- Mg2+ (the enzyme contains a structural Mg2+ located in loop region, metal binding site and structure, overview); Phanerodontia chrysosporium [Claesson 2012]
- Zn2+ (the enzyme contains a structural Zn2+ located in loop regions and two zinc ions at the bottom of two putative active-site clefts in the propeller and the cupin domain, respectively. Catalysis is dependent on these two zinc ions, as their specific removal leads to loss of enzymatic activity, metal binding site and structure, overview); Phanerodontia chrysosporium [Claesson 2012]

Inhibitors (-):
- 1,5-anhydro-4-deoxy-D-glycero-hexo-2,3-diulose dihydrate (4 mM, 50% inhibition when 1,5-anhydro-D-fructose is used as the substrate at 5 mM and pH 5.8); Phanerodontia chrysosporium [Yu 2005]
- 1,5-Anhydro-D-fructose (substrate inhibition to AUDH at a concentration up to 10% (w/v)); Phanerodontia chrysosporium [Yu 2008]
- microthecin (product inhibition to AUDH at a concentration up to 10% (w/v)); Phanerodontia chrysosporium [Yu 2008]

KM:
- 4.9 mM for glucosone; Phanerodontia chrysosporium [Yu 2008]
- 5.4 mM for 1,5-Anhydro-D-fructose; Phanerodontia chrysosporium [Yu 2008]

Specific activity:
- 0.02 µmol/min/mg (cleared lysate, at pH 6.0 and 25°C); Polyporus obtusus [Koths 1992]
- 9 µmol/min/mg (after 450fold purification, at pH 6.0 and 25°C); Polyporus obtusus [Koths 1992]

Function:
- malfunction (removal of two zinc ions at the bottom of two putative active-site clefts in the propeller and the cupin domains leads to loss of enzymatic activity, although the structure of the Zn2+-depleted enzyme is very similar to that of native AUDH); Phanerodontia chrysosporium [Claesson 2012]
- physiological function (the bifunctional enzyme aldos-2-ulose dehydratase/isomerase participates in carbohydrate secondary metabolism, catalyzing the conversion of glucosone and 1,5-D-anhydrofructose to the secondary metabolites cortalcerone and microthecin, respectively); Phanerodontia chrysosporium [Claesson 2012]

Source tissue:
- mycelium; Polyporus obtusus [Koths 1992]

Subunits:
- secondary, quarternary, and overall structure analysis, detailed overview; Phanerodontia chrysosporium [Claesson 2012]
- x * 97400, SDS-PAGE; Phanerodontia chrysosporium [Yu 2005]
- dimer; Phanerodontia chrysosporium [Yu 2006]
- homodimer (2 * 95000, SDS-PAGE); Polyporus obtusus [Koths 1992]
- homodimer (2 * 98700, recombinant enzyme, SDS-PAGE, 2 * 98746, sequence calculation, the AUDH subunit consists of three domains, all of beta-structure: the N-terminal domain with a beta-propeller fold, a middle domain containing two cupin folds and a C-terminal lectin domain); Phanerodontia chrysosporium [Claesson 2012]

Molecular weight:
- 200000 Da (gel filtration); Polyporus obtusus [Koths 1992]
- 95000 Da (2 * 95000, SDS-PAGE); Polyporus obtusus [Koths 1992]
- 97400 Da (x * 97400, SDS-PAGE); Phanerodontia chrysosporium [Yu 2005]
- 98700 Da (2 * 98700, recombinant enzyme, SDS-PAGE, 2 * 98746, sequence calculation, the AUDH subunit consists of three domains, all of beta-structure: the N-terminal domain with a beta-propeller fold, a middle domain containing two cupin folds and a C-terminal lectin domain); Phanerodontia chrysosporium [Claesson 2012]
- 98746 Da (2 * 98700, recombinant enzyme, SDS-PAGE, 2 * 98746, sequence calculation, the AUDH subunit consists of three domains, all of beta-structure: the N-terminal domain with a beta-propeller fold, a middle domain containing two cupin folds and a C-terminal lectin domain); Phanerodontia chrysosporium [Claesson 2012]

pH optimum:
- the reaction medium acidifies by itself due to unknown events related to the AUDH catalysed reaction; Phanerodontia chrysosporium [Yu 2008]
- 5 (at a pH lower than 5.0, the reaction rate is slower and there is a tendency for increased formation of degradation products (FHMK), at a pH higher than 5.5, there is a tendency for more APT dihydrate formation); Phanerodontia chrysosporium [Yu 2008]
- 5.8 (formation of 1,5-anhydro-4-deoxy-D-glycero-hex-3-en-2-ulose); Phanerodontia chrysosporium [Yu 2005]
- 6.8 (formation of microthecin); Phanerodontia chrysosporium [Yu 2005]
- 7.5; Polyporus obtusus, Phanerodontia chrysosporium [Koths 1992, Claesson 2012]

pH range:
- at a pH lower than 5.0, the reaction rate is slower and there is a tendency for increased formation of degradation products (FHMK), at a pH higher than 5.5, there is a tendency for more APT dihydrate formation; Phanerodontia chrysosporium [Yu 2008]

Temperature optimum:
- 24 °C (at temperatures higher than 24°C there is increased degradation of microthecin); Phanerodontia chrysosporium [Yu 2008]

pI:
- 5.2-5.3 (recombinant enzyme, isoelectric focusing); Phanerodontia chrysosporium [Claesson 2012]
- 5.46 (sequence calculation); Phanerodontia chrysosporium [Claesson 2012]

Stability:
- Microthecin is found to be most stable in de-ionized water at a pH around 7.0 and stable in freeze-dried form. Under acidic conditions microthecin is degraded to 2-furyl-2-hydroxymethylketone (FHMK).; Phanerodontia chrysosporium [Yu 2008]

Storage:
- 4°C, purified enzyme in 0.1 M sodium phosphate buffer (pH 7.0), several months, the enzyme remains stable; Polyporus obtusus [Koths 1992]

Organic solvents:
- the best solvent for AUDH-catalysed microthecin reaction is de-ionized water; Phanerodontia chrysosporium [Yu 2008]

Cloning:
- gene Audh; ph.chr, expression in Hansenula polymorpha; Phanerodontia chrysosporium [Claesson 2012]

Purification:
- precipitation with 20% (w/v) PEG 4000, DEAE-Sepharose column chromatography, and carboxymethyl-Sepharose column chromatography; Polyporus obtusus [Koths 1992]

Names used:
- 1,5-anhydro-D-fructose dehydratase (microthecin-forming); Gracilariopsis lemaneiformis, Morchella costata, Morchella vulgaris, Phanerodontia chrysosporium, Sarcodontia unicolor, Microthecium compressum, Microthecium sobelii [Yu 2006]
- aldos-2-ulose dehydratase (bifunctional enzyme); Phanerodontia chrysosporium [Yu 2008]
- aldos-2-ulose dehydratase/isomerase; Phanerodontia chrysosporium [Claesson 2012]
- aldosulose-utilizing enzyme; Polyporus obtusus [Koths 1992]
- AUDH; Phanerodontia chrysosporium, Gracilariopsis lemaneiformis, Morchella costata, Morchella vulgaris, Sarcodontia unicolor, Microthecium compressum, Microthecium sobelii [Yu 2005, Yu 2006, Yu 2008, Claesson 2012]
- pyranosone dehydratase; Gracilariopsis lemaneiformis, Morchella costata, Morchella vulgaris, Phanerodontia chrysosporium, Sarcodontia unicolor, Microthecium compressum, Microthecium sobelii [Yu 2006]

References:
[Yu 2005] Yu, S. Enzymatic description of the anhydrofructose pathway of glycogen degradation II. Gene identification and characterization of the reactions catalyzed by aldos-2-ulose dehydratase that converts 1,5-anhydro-D-fructose to microthecin with ascopyrone M as the intermediate (2005), Biochim. Biophys. Acta, 1723, 63-73.
[Yu 2006] Yu, S.; Fiskesund, R. The anhydrofructose pathway and its possible role in stress response and signaling (2006), Biochim. Biophys. Acta, 1760, 1314-1322.
[Broberg 1996] Broberg, A.; Kenne, L.; Pedersen, M. Presence of microthecin in the red alga Gracilariopsis lemaneiformis and its formation from 1,5-anhydro-D-fructose (1996), Phytochemistry, 41, 151-154.
[Yu 2008] Yu, S.; Andreassen, M.; Lundt, I. Enzymatic production of microthecin by aldos-2-ulose dehydratase from 1,5-anhydro-D-fructose and stability studies of microthecin (2008), Biocatal. Biotransform., 26, 169-176.
[Koths 1992] Koths, K.; Halenbeck, R.; Moreland, M. Synthesis of the antibiotic cortalcerone from D-glucose using pyranose 2-oxidase and a novel fungal enzyme, aldos-2-ulose dehydratase (1992), Carbohydr. Res., 232, 59-75.
[Claesson 2012] Claesson, M.; Lindqvist, Y.; Madrid, S.; Sandalova, T.; Fiskesund, R.; Yu, S.; Schneider, G. Crystal structure of bifunctional aldos-2-ulose dehydratase/isomerase from Phanerochaete chrysosporium with the reaction intermediate ascopyrone M (2012), J. Mol. Biol., 417, 279-293.